A compound

[Properties]
- Formula: C10H8O2
- Exact mass: 160.0524
- Mol weight: 160.17

[Reactions]
- 1-Naphthol <=> this compound (R07018)
- this compound <=> 1,4-Naphthoquinone (R07019)

[Pathways]
- Metabolism of xenobiotics by cytochrome P450 (map00980)

Name of this compound: 1,4-Dihydroxynaphthalene
KEGG compound C14785
Also called: 1,4-Naphthohydroquinone; Naphthalene-1,4-diol

[Cross-references]
- CAS: 571-60-8
- PubChem: 17395783
- ChEBI: 34063
- J-GLOBAL: J6.537D
